SynGO synapse annotation of Rpl10a
GO-CAM causal activity model. Organism: Mus musculus.
Rationale: The supplemental table S1 contains proteins identified in the PSD preparation (Synaptic junctional protein preparation). For proteins coming from datasets derived from PSD (detergent-resistant synaptic junctions) preparations without defined selection / enrichment of the pre- or postsynaptic compartment we cannot assign these proteins to excitatory and/or inhibitory nor to the presynapse or / and postsynapse without further information.. Experimental description: Briefly adult mouse brains (2-16 months, 20 animals, 10 g wet weight) were homogenized ... p. 915
Gene products: Rpl10a

Annotated activities:
1. activity of Rpl10a [PMID 16452087]
   occurs in: synapse (part of brain) [PMID 16452087]